Regulon: Rok regulon
Species: Bacillus subtilis 168
Database: DBTBS 4.1
Description: repressor of comK
Regulator gene: repressor of comK
Positions: relative to the transcription start

Repressed targets (17):
- comK, competence transcription factor (CTF): SigA promoter, Hoa TT, et al. (2002): GS DB RG OV; Albano M, et al. (2005): GS
- rok, repressor of comK: Hoa TT, et al. (2002): GS RG DB; Albano M, et al. (2005): GS
Operon yydFGHIJ
  - yydH: Albano M, et al. (2005): RG AR DB GS
Operon sboAX-albABCDEFG
  - sboA, subtilosin A: SigA promoter, Albano M, et al. (2005): RG AR DB GS
Operon yybNMLKJ
  - yybN, hypothetical protein: Albano M, et al. (2005): RG AR DB GS
  - yybM, putative transporter permease subunit
  - yybL, putative transporter permease subunit
  - yybK, putative transporter permease subunit
  - yybJ, putative ATP-binding cassette subunit of transporter
- yjcN, conserved hypothetical protein; phage island: Albano M, et al. (2005): RG AR DB GS
Operon sdp
  - yvaW: Albano M, et al. (2005): RG AR DB GS
  - yvaX
  - yvaY
Operon sunT-bdbA-yolJ-bdbB
  - sunT, sublancin 168 lantibiotic transporter: Albano M, et al. (2005): RG AR DB
- sunA, sublancin 168 lantibiotic antimicrobial precursor peptide; SPBeta prophage: Albano M, et al. (2005): AR DB GS
Operon yxaJL
  - yxaJ, putative integral membrane protein of unknown function: Albano M, et al. (2005): RG AR DB GS
  - yxaL, membrane associated protein kinase with beta-propeller domain
